Dusp9 (dual specificity phosphatase 9)
Mus musculus, PhosphoSitePlus regulatory sites

Protein type: EC 3.1.3.16; EC 3.1.3.48; Motility/polarity/chemotaxis; PHOSPHATASE; Protein phosphatase, dual-specificity
UniProt: Q7TNL7

Modified sites with a known effect (1):
- S58 phosphorylation: LRRLRRGsMSVRSLL | domain Rhodanese | function: molecular association, regulation; enzymatic activity, inhibited | process: signaling pathway regulation | protein binding: ERK2 (disrupted); P38A (disrupted) | note: regulates MAPK signaling pathway | PMID 21908610
